Pgap2, post-GPI attachment to proteins 2 (Rattus norvegicus)
============================================================

Lipid-related gene in the LIPID MAPS Proteome Database (LMP012878). Gene ID 116675. UniProt Q2ABP3.

Synonyms: Frag1;
Alternate names: post-GPI attachment to proteins factor 2; FGF receptor activating protein 1; FGF receptor-activating protein 1; post-GPI-attachment to proteins 2;
Map Location: 1q32
Summary: stimulates transforming activity and autophosphorylation of the receptor [RGD, Feb 2006]
Function: Involved in the lipid remodeling steps of GPI-anchor maturation. Required for stable expression of GPI-anchored proteins at the cell surface
Similarity: Belongs to the PGAP2 family
Subcellular Location: Golgi apparatus membrane; Multi-pass membrane protein. Endoplasmic reticulum membrane; Multi-pass membrane protein.
Subunit: Interacts with PGAP2IP
Tissue Specificity: Expressed in heart, brain, spleen, lung, liver, skeletal muscle, kidney and testis
GO function: protein transporter activity (IMP)
GO process: GPI anchor biosynthetic process (IMP); intrinsic apoptotic signaling pathway in response to DNA damage by p53 class mediator (IEA); negative regulation of intrinsic apoptotic signaling pathway in response to DNA damage (IEA); protein transport (IMP); signal transduction in response to DNA damage (IEA)
GO component: endoplasmic reticulum membrane (IDA); Golgi membrane (IDA); integral component of membrane (IEA); nucleus (IEA)
Domains: Frag1/DRAM/Sfk1